Reaction: O6 antigen x3 undecaprenyl diphosphate + O6 antigen undecaprenyl diphosphate = O6 antigen x4 undecaprenyl diphosphate + undecaprenyl diphosphate
Not balanced or not checked.

The same reaction in each source database:
- BiGG: H+ + Undecaprenyl diphosphate + O6 antigen x4 undecaprenyl diphosphate C191H330N2O98P2 = O6 antigen undecaprenyl diphosphate C89H150N2O32P2 + O6 antigen x3 undecaprenyl diphosphate C157H270N2O76P2

Names: O6 antigen polymerase periplasm

Source identifiers: BiGG O6AP3pp
MetaNetX MNXR159822
